Automatic matches of the figure's words to Homo sapiens gene names (unchecked): ACE, AGTR1, AGTR2

Caption: Olmesartan, captopril, and aliskiren are antihypertensive medications working on the Renin-Angiotensin Signaling (RAAS) pathway by blocking the binding of angiotensin II to the receptor, inhibiting the conversion of angiotensin I to angiotensin II, and directly inhibiting the renin enzyme respectively. Ten other RAAS inhibitors also in the 1403-compound bioactive screen are imidapril, enalaprilat, quinapril, ramipril, moexipril, enalapril, which are angiotensin converting enzyme (ACE) inhibitors, and valsartan, telmisartan, azilsartan, and eprosartan, which are angiotensin receptor blockers (ARBs).
Paper: A zebrafish screen reveals Renin-angiotensin system inhibitors as neuroprotective via mitochondrial restoration in dopamine neurons. Gha-Hyun J Kim, et al. eLife. 2021;10:e69795. PMC8457844, SF2_1
Pathway figure: Classically known renin angiotensin pathway and the inhibitors identified from our high throughput screen
